Automatic matches of the figure's words to Homo sapiens gene names (unchecked): INS, TSC1, RHEB, MTOR, PDK1, TSC2, FAS, EIF4E, PEPC, PDK2, FOXO1

Caption: Differentially methylated genes enriched in the insulin signaling pathway. (A) Genes differentially methylated in the promoter region. (B) Genes differentially methylated in the gene body regions. The colors of the ellipses were shaded according to significance level. Red: the DNA methylation levels of the control group were significantly higher than those in the high carbohydrate (HC) group [log2ratio(control/HC) ≥ 0 and corrected p ≤ 0.05]. Green: the DNA methylation levels of the control group were significantly lower than those in the HC group [log2ratio(control/HC) ≥ 0 and corrected p ≤ 0.05]. Gray: not significantly changed.
Paper: Changes of DNA Methylation Pattern in Metabolic Pathways Induced by High-Carbohydrate Diet Contribute to Hyperglycemia and Fat Deposition in Grass Carp (Ctenopharyngodon idellus). Wen-Jing Cai, et al. Front Endocrinol (Lausanne). 2020;11:398. PMC7381294, F5
Pathway figure: Differentially methylated genes enriched in the insulin signaling pathway
